# The Transporter, YvqF (YvqF) Family (TC 9.B.116)

Transporter Classification Database family. Class 9: Incompletely Characterized Transport Systems; subclass 9.B: Putative transport proteins. 9 transport systems.

9.B.116.1.1  Putative transporter, YvqF of 230 aasand 4 putative TMSs in a 2 + 2 TMS arrangement.
Example: YvqF of Streptococcus dysgalactiae (C5WIF8) [Bacteria]
Protein: C5WIF8 - Transporter yvqF - Streptococcus dysgalactiae subsp. equisimilis (strain GGS_124) - 4 TMS
PMIDs: 21223537
Pfam: PF09922

9.B.116.1.2  LiaF of the lia operon (246 aas)
Example: LiaF of Bacillus thuringiensis (F0PUM6) [Bacteria]
Protein: F0PUM6 - Lia operon protein LiaF - Bacillus thuringiensis subsp. finitimus (strain YBT-020) - 2 TMS
PMIDs: 21398543
Pfam: PF09922

9.B.116.1.3  Uncharacterized protein of 205 aas and 2 TMSs. This protein shows appreciable sequence similarity with 9.B.109.1.1, possibly suggesting homology.
Example: UP of Lactococcus garvieae
Protein: WP_017369042.1 - hypothetical protein - Lactococcus garvieae - 2 TMS

9.B.116.1.4  Cell wall-active antibiotics response protein of 261 aas and 4 N-terminal TMSs.
Example: antibiotic response protein of Cohnella lubricantis
Protein: WP_185179402.1 - cell wall-active antibiotics response protein - Cohnella lubricantis - 3 TMS

9.B.116.2.1  Cell wall active antibiotic response protein (CWARP)
Example: CWARP of Paenibacillus vortex (E5Z496) [Bacteria]
Protein: E5Z496 - Cell wall-active antibiotics response protein - Paenibacillus vortex V453 - 2 TMS
PMIDs: 21167037
Pfam: PF09922

9.B.116.3.1  4TMS YvqF homologue
Example: 4TMS YvqF homologue of Dethiobacter alkaliphilus (C0GCK7) [Bacteria]
Protein: C0GCK7 - Putative transmembrane protein - Dethiobacter alkaliphilus AHT 1 - 4 TMS
Pfam: PF09922

9.B.116.3.2  4TMS YvqF homologue
Example: 4TMS YvqF homologue of Pedobacter sp. (A6ECX8) [Bacteria]
Protein: A6ECX8 - Putative transmembrane protein - Pedobacter sp. BAL39 - 6 TMS
Pfam: PF09922

9.B.116.3.3  Uncharacterized protein of 230 aas and 4 N-terminal TMSs
Example: UP of Tannerella forsythia
Protein: WP_124789456.1 - hypothetical protein - Tannerella forsythia - 5 TMS

9.B.116.3.4  Uncharacterized protein of 180 aas and 2 N-terminal TMSs.
Example: UP of Anaerolineales bacterium (marine sediment metagenome)
Protein: TFH37055.1 - hypothetical protein E4G99_03435 - Anaerolineales bacterium - 3 TMS